UBE2V2
Organism: Homo sapiens
Identifier: Q15819
Protein name: Ubiquitin-conjugating enzyme E2 variant 2

Regulation collected from pathway and interaction resources:
- RPS27A+UBA1 complex activates UBE2V2 [SIGNOR; PMID 34199813]
- RPS27A+UBA6 complex activates UBE2V2 [SIGNOR; PMID 34199813]
- SHPRH (E3 ubiquitin-protein ligase SHPRH) activates UBE2V2 [SPIKE; PMID 17108083]
- UBA1+UBA52 complex activates UBE2V2 [SIGNOR; PMID 34199813]
- UBA1+UBB complex activates UBE2V2 [SIGNOR; PMID 34199813]
- UBA1+UBC complex activates UBE2V2 [SIGNOR; PMID 34199813]
- UBA52+UBA6 complex activates UBE2V2 [SIGNOR; PMID 34199813]
- UBA6+UBB complex activates UBE2V2 [SIGNOR; PMID 34199813]
- UBA6+UBC complex activates UBE2V2 [SIGNOR; PMID 34199813]
- Signalling regulators without a cited paper, each activates UBE2V2: RPS6KA2, STK17A, TGFBR2 [Wang]
- AR (Androgen receptor) regulates transcription of UBE2V2 [HTRIdb; PMID 20610535]
- Binding partners, no direction known: BCL10 [HPRD, InnateDB; PMID 14695475]; IGSF21 [HPRD, SPIKE; PMID 16169070, 17145710]; LRIF1 [HPRD, SPIKE; PMID 16169070]; MOB4 [HPRD, SPIKE; PMID 16169070]; SUV39H2 [HPRD, SPIKE; PMID 16169070]; UBC [BioGRID, HINT, Lit-BM-17; PMID 16518696, 11504715, 12569095, 12834344, 17218787, 27182664, 29667579]; UBE2N [BioGRID, HINT, HPRD, InnateDB, IntAct, Lit-BM-17, SPIKE; PMID 11473255, 21114314, 11460167, 11473244, 11504715, 12569095, 12834344, 12847084, 14517261, 15147900, 15749714, 16112642, 16129784, 16215985, 17964296, 18316726, 18678647, 22589545, 22679021, 25423605, 25909880, 26148049, 31638574, 32659264, 33619271, 33961781, 36142504, 16122702, 24145445, 26101372, 19549727, 27173435, 17145710]

Intercellular roles and location: intracellular